MNXR114594: reaction in the MetaNetX namespace

Reaction: FADH2 + 6'-Oxo-G418 + 2 H(+) = FAD + Antibiotic G-418
Mass and charge balanced.
Compounds:
- FADH2 (MNXM1105762; chebi:58307), C27H33N9O15P2, charge -2, SMILES CC1=CC2=C(C=C1C)N(C[C@H](O)[C@H](O)[C@H](O)COP(=O)([O-])OP(=O)([O-])OC[C@H]1O[C@@H](N3C=NC4=C3N=CN=C4N)[C@H](O)[C@@H]1O)C1=C(N2)C(=O)NC(=O)N1
- 6'-Oxo-G418 (MNXM163694; chebi:172916), C20H38N4O10, charge 0, SMILES CN[C@@H]1[C@@H](O)[C@@H](O[C@@H]2[C@@H](O)[C@H](O[C@H]3O[C@H](C(C)=O)[C@@H](O)[C@H](O)[C@H]3N)[C@@H](N)C[C@H]2N)OC[C@]1(C)O
- H(+) (MNXM1; mnx:PROTON), H, charge 1, SMILES [H+]
- FAD (MNXM1364149; chebi:57692), C27H33N9O15P2, charge 0, SMILES CC1=CC2=C(C=C1C)N(C[C@H](O)[C@H](O)[C@H](O)COP(=O)(O)OP(=O)(O)OC[C@H]1O[C@@H](N3C=NC4=C3N=CN=C4N)[C@H](O)[C@@H]1O)C1=NC(=O)NC(=O)C1=N2
- Antibiotic G-418 (MNXM738021; keggC:C17703), C20H40N4O10, charge 0, SMILES CN[C@@H]1[C@@H](O)[C@@H](O[C@@H]2[C@@H](O)[C@H](O[C@H]3O[C@H]([C@@H](C)O)[C@@H](O)[C@H](O)[C@H]3N)[C@@H](N)C[C@H]2N)OC[C@]1(C)O

The same reaction in each source database:
- KEGG R11296: Antibiotic G-418 + FAD <=> 6'-Oxo-G418 + FADH2
